Carbomer 934P (NF)
KEGG drug D03394
Also called: Polyacrylic acid

[Properties]
  Formula: (C3H4O2)n

[Efficacy]
  Pharmaceutic aid (emulsifying, suspending, thickening, viscosity-increasing)

[Comment]
  The viscosity of a neutralized 0.5 percent aqueous dispersion of Carbomer 934P is between 29,400 and 39,400 centipoises.
  Polymer of 2-propenoic acid, cross-linked with allyl ethers of sucrose or pentaerythritol. Molecular weight is approximately 3,000,000.

[Cross-references]
  PubChem: 47205835
  LigandBox: D03394
